# Fur regulon

Organism: Clostridium hiranonis DSM 13275
Source: RegPrecise 3
Regulator type: Transcription factor
Regulation mode: repressor
Size: 4 genes in 3 operons
Method: comparative genomics reconstruction; positions are relative to the first gene's start codon

Regulated operons:
Operon feoA-feoB
  Site: ATTGATAATGAATTTCATT at -39 (score 6.1)
  feoA (CLOHIR_00731): Ferrous iron transport protein A
  feoB (CLOHIR_00730): Ferrous iron transport protein B
Operon zupT
  Site: ATTAATATTCACTTTCATT at -53 (score 5.3)
  zupT (CLOHIR_01757): Metal transporter, ZIP family
Operon PF10087
  Site: CATAATAATGATTATCAAA at -71 (score 5.5)
  PF10087 (CLOHIR_00610): Uncharacterized protein conserved in bacteria (DUF2325)

Biological process: Iron homeostasis
Effector: Iron ion, (Fe2+)
Regulator family: FUR
Regulator locus tag: CLOHIR_01204
Regulog: Fur - Clostridia-2
